SBML model, repository sybila/biodivine-boolean-models: Influenza A Virus Replication Cycle (part 2 of 4)

Publication: PMID 23081726

The replication and life cycle of the influenza virus is governed by an intricate network of intracellular regulatory events during infection, including interactions with an even more complex system of biochemical interactions of the host cell. Computational modeling and systems biology have been successfully employed to further the understanding of various biological systems, however, computational studies of the complexity of intracellular interactions during influenza infection is lacking. In this work, we present the first large-scale dynamical model of the infection and replication cycle of influenza, as well as some of its interactions with the host's signaling machinery. Specifically, we focus on and visualize the dynamics of the internalization and endocytosis of the virus, replication and translation of its genomic components, as well as the assembly of progeny virions. Simulations and analyses of the models dynamics qualitatively reproduced numerous biological phenomena discovered in the laboratory. Finally, comparisons of the dynamics of existing and proposed drugs, our results suggest that a drug targeting PB1:PA would be more efficient than existing Amantadin/Rimantaine or Zanamivir/Oseltamivir.

- pro_vRNP_M_M1_nuc: symbol S_56; in cytosol; initial 0; levels 0-1. Progeny vRNP is formed in the nucleus. The progeny vRNP consists of NP, PB1, PB2, PA, and vRNA. The vRNP then leaves the nucleus [1].
- cRNA_NP: symbol S_57; in cytosol; initial 0; levels 0-1. Once within the nucleus, the RNA dependent polymerase (temp_vRNP) begins both transcription and replication trough mRNA and cRNA formation, respectively. cRNA is quickly degraded by host proteases unless stabilized by the polymerase subunit and NP [1].
- IVA_HA1_HA2: symbol S_58; in cytosol; initial 0; levels 0-1. Hemagglutinin (HA) is in despicable for the influenza life cycle as it mediates both receptor binding and membrane fusion [3,5]. Mature HA exists as a single-chain precursor HA0 [3,5]. Precursor HA0 which is not able to mediate membrane fusion must be cleaved into HA1 (receptor binding) and HA2 (membrane fusion) by host protease [1,2].
- mRNA_NS1_nuc: symbol S_59; in cytosol; initial 0; levels 0-1. Influenza virus genome segment 8 is transcribed into two separate mRNAs that code for two polypeptides, NS1 and NS2 [1],[2]. Once within the nucleus, the RNA dependent polymerase begins both transcription and replication trough mRNA and
- cRNA_PB1: symbol S_60; in cytosol; initial 0; levels 0-1. Once within the nucleus, the RNA dependent polymerase (temp_vRNP) begins both transcription and replication trough mRNA and cRNA formation, respectively. cRNA is quickly degraded by host proteases unless stabilized by the polymerase subunit and NP [1].
- HA_LipidRafts: symbol S_61; in cytosol; initial 0; levels 0-1. Influenza utilizes lipid raft domains for both assembly and budding. Raft-associated proteins such as HA form a viral ‘budozone’ (Schmitt & Lamb, 2005).
- cRNP_M: symbol S_62; in cytosol; initial 0; levels 0-1. cRNP is the ribonucleoprotein encapsulating the complementary viral RNA. The ribonucleoprotein consists of the heterotrimeric polymerase subunit consisting of PB1, PB2, and PA. Stabilization of replication is stabilized by an intermediate cRNP [1]. The negative sense vRNA is copied to positive sense c
- pro_vRNP_NS_M1_nuc: symbol S_64; in cytosol; initial 0; levels 0-1. Progeny vRNP is formed in the nucleus. The progeny vRNP consists of NP, PB1, PB2, PA, and vRNA. The vRNP then leaves the nucleus [1].
- mRNA_HA_cyto: symbol S_65; in cytosol; initial 0; levels 0-1. HA mRNA localized in cytoplasm. Export of viral mRNA is thought to be mediated by hnRNP proteins that function as nuclear export signals NES. hnRNP NESs can be overridden by nuclear retention signals NRSs. Nuclear export of cellular mRNA but not viral mRNA is selectively inhibited thought the NS1 protein; not much is known about the mechanism of nuclear export of viral mRNA and hence not emphasized in the model [1].
- IVA_ME: symbol S_66; in cytosol; initial 0; levels 0-1. The EE proceed to form an intermediate maturing endosome (ME) and subsequent late endosome (LE), Rab5/ESCRT and Rab5/Rab7/LAMP-1 respectively.
- par_vRNP_PB2_cyto: symbol S_67; in cytosol; initial 0; levels 0-1. After endocytosis, viral ribonucleoprotein (vRNP) for each gene segment is released into the cytoplasm [1]. This vRNP is from the parental (incoming) influenza A virus. The influenza A genome consists of eight distinct RNA gene segments [2]. The three largest gene segments code for a heterotrimeric polymerase complex of basic (PB1 and PB2) and acidic (PA) subunits. Four
- cRNP_NP: symbol S_68; in cytosol; initial 0; levels 0-1. cRNP is the ribonucleoprotein encapsulating the complementary viral RNA. The ribonucleoprotein consists of the heterotrimeric polymerase subunit consisting of PB1, PB2, and PA. Stabilization of replication is stabilized by an intermediate cRNP [1]. The negative sense vRNA is copied to positive sense c
- mRNA_M1_cyto: symbol S_69; in cytosol; initial 0; levels 0-1. HA mRNA localized in cytoplasm. Export of viral mRNA is thought to be mediated by hnRNP proteins that function as nuclear export signals NES. hnRNP NESs can be overridden by nuclear retention signals NRSs. Nuclear export of cellular mRNA but not viral mRNA is selectively inhibited thought the NS1 protein; not much is known about the mechanism of nuclear export of viral mRNA and hence not emphasized in the model [1].
- pro_vRNP_M_M1_cyto: symbol S_70; in cytosol; initial 0; levels 0-1. Progeny vRNP are exported into the cytoplasm after being formed in the nucleus [1], [4]. This is mediated by NS2 and an NS2 cellular factor regulated by ERK [2].[3].
- PB2_cyto: symbol S_71; in cytosol; initial 0; levels 0-1. mRNA is translated in the cytoplasm by host ribosomes.
- PI3K: symbol S_72; in cytosol; initial 0; levels 0-1. phosphoinositide-3-kinase catalytic, alpha polypeptide (PIK3CA) UniProt Accession ID: P42336 catalytic, beta polypeptide (PIK3CB) UniProt Accessio
- IVA_SialicAcid_CCV: symbol S_73; in cytosol; initial 0; levels 0-1.
- vRNA_PB1_M1: symbol S_74; in cytosol; initial 0; levels 0-1. M1 appears to play a role in the binding of progeny vRNA with NP in the nucleus to form nucleocapsids. Both M1
- IVA_LE: symbol S_75; in cytosol; initial 0; levels 0-1.
- temp_vRNP_NP_nuc: symbol S_76; in cytosol; initial 0; levels 0-1. Template vRNP is responsible for transcription/replication. Incoming (as well as newly synthesized) vRNPs can serve as the template vRNP. Transcription and replication of RNA take place in the nucleus [4] at fixed sites [3]. Both transcription and replication is driven by the heterotrimeric RNA-dependent RNA polymerase complex of proteins PA, PB1, and PB2 [5]. Absence of any subunit were completely negative for mRNA or cRNA accumulation indicating a requirement of all three subunits for
- mRNA_NP_nuc: symbol S_77; in cytosol; initial 0; levels 0-1. Once within the nucleus, the RNA dependent polymerase begins both transcription and replication trough mRNA and cRNA formation, respectively. For further information see [1]. Viral mRNA is capped and polyadenylated (contains methylated 5’ guanosine residue and polyadenylic acid at 3’ end, respectively).
- NS2_cyto: symbol S_78; in cytosol; initial 0; levels 0-1. mRNA is translated in the cytoplasm by host ribosomes.
- pro_vRNP_PB2_M1_cyto: symbol S_79; in cytosol; initial 0; levels 0-1. Progeny vRNP are exported into the cytoplasm after being formed in the nucleus [1], [4]. This is mediated by NS2 and an NS2 cellular factor regulated by ERK [2].[3].
- Progeny_Virion: symbol S_80; in cytosol; initial 0; levels 0-1. Of the 11 proteins encoded by influenza’s 8 gene segments, 8 are assembled into progeny virions (Lamb & Krug, 2001). The viral envelope
- cRNA_HA: symbol S_81; in cytosol; initial 0; levels 0-1. Once within the nucleus, the RNA dependent polymerase (temp_vRNP) begins both transcription and replication trough mRNA and cRNA formation, respectively. cRNA is quickly degraded by host proteases unless stabilized by the polymerase subunit and NP [1].
- IVA_SialicAcid: symbol S_82; in cytosol; initial 0; levels 0-1. Once cleaved, influenza binds to cell surface receptors sialic acid with alpha-(2,3) or alpha-(2,6) linkages, avian and human respectively [1]. IVA_SialicAcid represents the virus bound to the host cell receptor.
- temp_vRNP_NA_nuc: symbol S_83; in cytosol; initial 0; levels 0-1. Template vRNP is responsible for transcription/replication. Incoming (as well as newly synthesized) vRNPs can serve as the template vRNP. Transcription and replication of RNA take place in the nucleus [4] at fixed sites [3]. Both transcription and replication is driven by the heterotrimeric RNA-dependent RNA polymerase complex of proteins PA, PB1, and PB2 [5]. Absence of any subunit were completely negative for mRNA or cRNA accumulation indi
- pro_vRNP_PB1_M1_nuc: symbol S_84; in cytosol; initial 0; levels 0-1. Progeny vRNP is formed in the nucleus. The progeny vRNP consists of NP, PB1, PB2, PA, and vRNA. The vRNP then leaves the nucleus [1].
- par_vRNP_NP_cyto: symbol S_85; in cytosol; initial 0; levels 0-1. After endocytosis, viral ribonucleoprotein (vRNP) for each gene segment is released into the cytoplasm [1]. This vRNP is from the parental (incoming) influenza A virus. The influenza A genome consists of eight distinct RNA gene segments [2]. The three largest gene segments code for a heterotrimeric polymerase complex of basic (PB1 and PB2) and acidic (PA) subunits. Fourth, fifth, and sixth gene segments code for HA, NP, and NA, respectively.
- mRNA_M2_nuc: symbol S_86; in cytosol; initial 0; levels 0-1. Once within the nucleus, the RNA dependent polymerase begins both transcription and replication trough mRNA and cRNA formation, respectively. For further information see [1]. Viral mRNA is capped and polyadenylated (contains methylated 5’ guanosine residue and polyadenylic acid at 3’ end, respectively).
- mRNA_NS2_cyto: symbol S_87; in cytosol; initial 0; levels 0-1. HA mRNA localized in cytoplasm. Export of viral mRNA is thought to be mediated by hnRNP proteins that function as nuclear export signals NES. hnRNP NESs can be overridden by nuclear retention signals NRSs. Nuclear export of cellular mRNA but not viral mRNA is selectively inhibited thought the NS1 protein; not much is known about the mechanism of nuclear export of viral mRNA and hence not emphasized in the model [1].
- mRNA_PA_nuc: symbol S_88; in cytosol; initial 0; levels 0-1. Once within the nucleus, the RNA dependent polymerase begins both transcription and replication trough mRNA and cRNA formation, respectively. For further information see [1]. Viral mRNA is capped and polyadenylated (contains methylated 5’ guanosine residue and polyadenylic acid at 3’ end, respectively).
- vRNA_PA: symbol S_89; in cytosol; initial 0; levels 0-1. Influenza is a negative sense RNA virus and thus requires an intermediate positive sense complementary RNA strand (cRNA) before replicating its genome [1],
- cRNP_NS: symbol S_90; in cytosol; initial 0; levels 0-1. cRNP is the ribonucleoprotein encapsulating the complementary viral RNA. The ribonucleoprotein consists of the heterotrimeric polymerase subunit consisting of PB1, PB2, and PA. Stabilization of replication is stabilized by an intermediate cRNP [1]. The negative sense vRNA is copied to positive sense c
- cRNA_NS: symbol S_91; in cytosol; initial 0; levels 0-1. Once within the nucleus, the RNA dependent polymerase (temp_vRNP) begins both transcription and replication trough mRNA and cRNA formation, respectively. cRNA is quickly degraded by host proteases unless stabilized by the polymerase subunit and NP [1].
- vRNA_NS_M1: symbol S_92; in cytosol; initial 0; levels 0-1. M1 appears to play a role in the binding of progeny vRNA with NP in the nucleus to form nucleocapsids. Both M1
- NP_nuc: symbol S_93; in cytosol; initial 0; levels 0-1. NP is required to form RNP within the nucleus as well as stabilize cRNA [1].
- vRNA_M: symbol S_94; in cytosol; initial 0; levels 0-1. Influenza is a negative sense RNA virus and thus requires an intermediate positive sense complementary RNA strand (cRNA) before replicating its genome [1],
- NP_cyto: symbol S_96; in cytosol; initial 0; levels 0-1. mRNA is translated in the cytoplasm by host ribosomes.
- PB1_PA_nuc: symbol S_97; in cytosol; initial 0; levels 0-1. PB1 and PA form a dimer in the cytoplasm and is imported into the nucleus separately from PB2. Once in the nucleus the PB1/PA dimer associated with PB2 to form the trimeric polymerase
- pro_vRNP_NA_M1_nuc: symbol S_98; in cytosol; initial 0; levels 0-1. Progeny vRNP is formed in the nucleus. The progeny vRNP consists of NP, PB1, PB2, PA, and vRNA. The vRNP then leaves the nucleus [1].
- mRNA_NS1_cyto: symbol S_99; in cytosol; initial 0; levels 0-1. HA mRNA localized in cytoplasm. Export of viral mRNA is thought to be mediated by hnRNP proteins that function as nuclear export signals NES. hnRNP NESs can be overridden by nuclear retention signals NRSs. Nuclear export of cellular mRNA but not viral mRNA is selectively inhibited thought the NS1 protein; not much is known about the mechanism of nuclear export of viral mRNA and hence not emphasized in the model [1].
- temp_vRNP_M_nuc: symbol S_100; in cytosol; initial 0; levels 0-1. Template vRNP is responsible for transcription/replication. Incoming (as well as newly synthesized) vRNPs can serve as the template vRNP. Transcription and replication of RNA take place in the nucleus [4] at fixed sites [3]. Both transcription and replication is driven by the heterotrimeric RNA-dependent RNA polymerase complex of proteins PA, PB1, and PB2 [5]. Absence of any subunit were completely negative for mRNA or cRNA accumulation indi
- temp_vRNP_PB2_nuc: symbol S_102; in cytosol; initial 0; levels 0-1. Template vRNP is responsible for transcription/replication. Incoming (as well as newly synthesized) vRNPs can serve as the template vRNP. Transcription and replication of RNA take place in the nucleus [4] at fixed sites [3]. Both transcription and replication is driven by the heterotrimeric RNA-dependent RNA polymerase complex of proteins PA, PB1, and PB2 [5]. Absence of any subunit were completely negative for mRNA or cRNA accumulation indi
- temp_vRNP_NS_nuc: symbol S_103; in cytosol; initial 0; levels 0-1. Template vRNP is responsible for transcription/replication. Incoming (as well as newly synthesized) vRNPs can serve as the template vRNP. Transcription and replication of RNA take place in the nucleus [4] at fixed sites [3]. Both transcription and replication is driven by the heterotrimeric RNA-dependent RNA polymerase complex of proteins PA, PB1, and PB2 [5]. Absence of any subunit were completely negative for mRNA or cRNA accumulation indicating a requirement of all three subunits for
- mRNA_NS2_nuc: symbol S_104; in cytosol; initial 0; levels 0-1. Influenza virus genome segment 8 is transcribed into two separate mRNAs that code for two polypeptides, NS1 and NS2 [1],[2]. Once within the nucleus, the RNA dependent polymerase begins both transcription and replication trough mRNA and cRNA formation, respectively. For further information see [3]. Viral mRNA is capped and polyadenylated (contains methylated 5’ guanosine residue and polyadenylic acid at 3’ end, respectively).
- par_vRNP_NS_cyto: symbol S_105; in cytosol; initial 0; levels 0-1. After endocytosis, viral ribonucleoprotein (vRNP) for each gene segment is released into the cytoplasm [1]. This vRNP is from the parental (incoming) influenza A virus. The influenza A genome consists of eight distinct RNA gene segments [2]. The three largest gene segments code for a heterotrimeric polymerase complex of basic (PB1 and PB2) and acidic (PA) subunits. Fourth, fifth, and sixth gene segments code for HA, NP, and NA, respectively.
- vRNA_NP: symbol S_106; in cytosol; initial 0; levels 0-1. Influenza is a negative sense RNA virus and thus requires an intermediate positive sense complementary RNA strand (cRNA) before replicating its genome [1],
- RTK: symbol S_107; in cytosol; initial 0; levels 0-1. Receptor tyrosine kinases (RTKs) are cell surface receptors involved in diverse signal transduction mechanisms. These receptors are coupled to signal transduction networks that regulate many biological responses. Reviewed in [1].
- temp_vRNP_HA_nuc: symbol S_108; in cytosol; initial 0; levels 0-1. Template vRNP is responsible for transcription/replication. Incoming (as well as newly synthesized) vRNPs can serve as the template vRNP. Transcription and replication of RNA take place in the nucleus [4] at fixed sites [3]. Both transcription and replication is driven by the heterotrimeric RNA-dependent RNA polymerase complex of proteins PA, PB1, and PB2 [5]. Absence of any subunit were completely negative for mRNA or cRNA accumulation indicating a requirement of all three subunits for efficient transcription and replication [6]. PB1 is the catalytically active polymerase that synthes
- NA_cyto: symbol S_109; in cytosol; initial 0; levels 0-1. Newly synthesized hemagglutinin in the cellular cytoplasm.
- cRNA_M: symbol S_110; in cytosol; initial 0; levels 0-1. Once within the nucleus, the RNA dependent polymerase (temp_vRNP) begins both transcription and replication trough mRNA and cRNA formation, respectively. cRNA is quickly degraded by host proteases unless stabilized by the polymerase subunit and NP [1].